Possible Homo sapiens genes, matched automatically to the figure's text: KEAP1, GC, NQO1, GCLM, TRPV4, NRP1

Caption: Possible signaling roles of S-persulfidation in vasorelaxation. Neurons and ECs-released NO dilates VSMCs. In VSMCs, enhancement of K+ efflux through KATP or KCa channel hyperpolarizes cell membrane and induces vasodilation. The red P-SSH in KATP channel Kir6.1 and SUR1 subunits and in TRPV4 channel represents S-persulfidation of these channel proteins. The red cross (+) represents opening of the channels. The activation of GC/cGMP/PKC pathway inhibits SRs Ca2+ release and induces vasodilation. In ECs, S-persulfidation-induced Keap1 activation releases Nrf2, which undergoes nuclear translocation and induces the expression of HO-1, NQO-1, and GCLM. S-Persulfidation-induced SP1 activation promotes VEGF and NRP-1 expression, thus eliminating aging and DM-induced AS. AS, atherosclerosis; ECs, endothelial cells; GCLM, glutamate-cysteine ligase modifier; HO, heme oxygenase; KATP, ATP-sensitive potassium channel; Kca, calcium-activated potassium channel; Keap1, Kelch-like ECH-associated protein 1; NQO, NADPH quinone oxidoreductase; Nrf2, nuclear factor-like 2; NRP, neuropilin; PKC, protein kinase C; PKG, cGMP-dependent protein kinase; SP1, specificity protein 1; SR, sarcoplasmic reticulum; TRP, transient receptor potential; VEGF, vascular endothelial growth factor; VSMCs, vascular smooth muscle cells. Color images are available online.
Paper: S-Persulfidation: Chemistry, Chemical Biology, and Significance in Health and Disease. Chun-tao Yang, et al. Antioxid Redox Signal.  November 20, 2020;33(15):1092-1114. PMC7583347, F1
Pathway figure: S-Persulfidation: Chemistry, Chemical Biology, and Significance in Health and Disease
